# Keratosis pilaris atrophicans
KEGG disease H00750
Category: Congenital malformation

Keratosis pilaris atrophicans (KPA) is a group of follicular syndromes characterised by inflammation and atrophy. Three clinical entities of KPA are described, keratosis pilaris atrophicans faciei (KPAF), keratosis follicularis spinulosa decalvans (KFSD) and atrophoderma vermiculatum (AV).

Genes
(KFSDX) MBTPS2 (membrane bound transcription factor peptidase, site 2)
(KPA) LRP1 (LDL receptor related protein 1)

Pathways
Efferocytosis (hsa04148)

Networks
Efferocytosis (nt06535)

Subgroups
Keratosis follicularis spinulosa decalvans (KFSD)

Classification
Human diseases in ICD-11 classification > 14 Diseases of the skin > Skin disorders involving specific cutaneous structures > Disorders of the epidermis and epidermal appendages > Disorders of epidermal keratinisation > ED56  Keratosis pilaris
Pathway-based classification of diseases > Cellular process > nt06535  Efferocytosis

Cross-references
ICD-11: ED56
MeSH: C536159 C567553
OMIM: 308800 604093

References
Castori M et al. Clinical and genetic heterogeneity in keratosis follicularis spinulosa decalvans. Eur J Med Genet 52:53-8 (2009) doi:10.1016/j.ejmg.2008.09.005
Bellet JS et al. Keratosis follicularis spinulosa decalvans in a family. J Am Acad Dermatol 58:499-502 (2008) doi:10.1016/j.jaad.2007.03.028
Aten E et al. Keratosis Follicularis Spinulosa Decalvans is caused by mutations in MBTPS2. Hum Mutat 31:1125-33 (2010) PMID:20672378 [KFSDX]
Klar J et al. Whole exome sequencing identifies LRP1 as a pathogenic gene in autosomal recessive keratosis pilaris atrophicans. J Med Genet 52:599-606 (2015) PMID:26142438 [KPA]
